MNXR176657: heptadecane decarbonylase

Reaction: heptadecane + H(+) + formate = octadecanal + H2O
Mass and charge balanced.
EC numbers: 4.1.99.-

The same reaction in each source database:
- ModelSEED rxn23545 (heptadecane decarbonylase; RXN-13287.c): H2O + Octadecanal = Formate + H+ + Heptadecane
